Relations of Homo sapiens FOXP3 in PhosphoSitePlus, through Pathway Commons

FOXP3 has its phosphorylation controlled by GSK3B [PMID 27432879]; LCK [PMID 24155921, 30011797, 34768829]; PIM1 [PMID 25096571].